Pathway: CTP biosynthesis via de novo pathway
Organism: Clostridium botulinum (strain ATCC 19397 / Type A)

Class: Pyrimidine metabolism

Sub-pathway: UDP from UMP (UMPK route)
Step 1 of 1: Uridylate kinase, gene pyrH (CLB_2297), UniProt A7FPZ6, EC 2.7.4.22
  UMP + ATP = UDP + ADP [RHEA:24400]
  Regulation: Allosterically activated by GTP. Inhibited by UTP.
  Location: Cytoplasm
  Evidence for the pathway: by sequence model
